Organisms with evidence: Brassica oleracea, Brassica juncea, Astragalus bisulcatus
Source: PlantCyc 17.0

Reactions in order:
1. L-selenocysteine + S-adenosyl-L-methionine => Se-methyl-L-selenocysteine + S-adenosyl-L-homocysteine + H+ (EC 2.1.1.280)
   enzyme: S-adenosyl-L-methionine:selenocysteine S-methyltransferase [Brassica oleracea], encoded by HMT1; evidence: PMID 17391716. Note: A cDNA clone was isolated from Brassica oleracea italica and recombinantly expressed in E.coli. The functional characterization of the recombinant protein showed that the gene encoded an enzyme with high substrate specificity for S-adenosyl-L-homocysteine. Unlike SMT the expression of BoHMT1 was not enhanced by exposure to selenium but altered by sulfur. HMT1 appears to play a role in both sulphur and selenium metabolism.
   enzyme: selenocysteine methyltransferase [Brassica oleracea], encoded by SMT. Note: A cDNA clone was isolated from Brassica oleracea italica and recombinantly expressed in E.coli. The characterized protein was shown to be a Se-methyltransferase. This enzyme catalyzes the conversion of selenocysteine to selenomethylselenocysteine by methylation of selenocysteine [PMID 15863700].
2. Se-methyl-L-selenocysteine + H2O => methaneselenol + pyruvate + ammonium (EC 4.4.1.11)
   no enzyme is linked to this step in the database
3. 2 methaneselenol + an oxidized electron carrier => dimethyl diselenide + a reduced two electron carrier (spontaneous)

Genes (2): HMT1, SMT

This is the pathway seleno-amino acid detoxification and volatilization III

Identifier: PWY-6933
Pathway class: Seleno-Amino Acid Detoxification
Part of: superpathway of seleno-compound metabolism
Linked pathways: L-selenocysteine -> seleno-amino acid biosynthesis (plants); dimethyl diselenide -> released as a volatile; hydrogen selenide -> selenate reduction
Expected taxonomic range: Viridiplantae
References: PMID 12644695, 10984519, 12463370, 16515825, 15005814, 17391716, 15012198, 19309459, 19800657, 21628258, 10759525, 19656903, 14671009, 16307305

Summary:
General Background Selenium is an essential micronutrient for animals and humans but has not yet been proven to be an essential micronutrient for land plants [PMID 11683552, 16307305]. There is evidence, however, of Chlamydomonas proteins that contains a selenocysteine residue suggesting that algal species might also require Se0 [PMID 17105189, 12110581]. The health requirement of Se0 for humans and animals can be met by crops and forage plants that contain selenocompounds. Helianthus annuus among the oilseed crops was shown to be a good source for this micronutrient [PMID 15012198]. In addition, there is evidence that certain seleno-compounds, including selenomethylselenocysteine, have anti-carcinogenic properties [PMID 21213327, 14748935]. Despite its importance as a micronutrient, higher concentrations of Se0 are toxic to humans, other animals, and plants largely because transporters and enzymes involved in sulfur and sulfo-compound metabolism can often erroneously substitute Se0 for sulfur and can misincorporate seleno-amino acids into proteins [PMID 21913064, 12753978, 16661781]. In general, plants take up both selenate and selenite from soil. A series of reduction steps converts selenate to selenide / hydrogen selenide and this is assimilated into the seleno-amino acids selenocysteine and selenomethionine [PMID 19309459]. In Se accumulator plants, these seleno-amino acids may be modified to create organic seleno-compounds for storage. Seasonal weeds like Silene gallica and Avena sterilis ludoviciana along with perennial weeds like Cirsium arvense employ this strategy and accumulate high amounts of Se0 [PMID 19800657]. Se accumulation can help to protect plants against attacks by prairie dogs, insects, and fungi (see refs in [PMID 21628258]). Other plants, like Arabidopsis thaliana col generate seleno-compounds as well, but rather than storing them, they transform them into less toxic volatile compounds such as dimethyl diselenide (DMDSe) that can then be released from the plants [PMID 10759525]. This process is also called phytovolatilization [PMID 19656903]. While these strategies directly benefit the plants that employ them, they can also be put to use for the phytoremediation of seleniferous soils that contain dangerously high amounts of Se0. Numerous insights into endogenous seleno-compound metabolism in plants have been gained through efforts to engineer plants that show improved selenium phytoremediation abilities [PMID 15005814, 19800657, 19893365, 17445958, 10759525]. About this pathway To reduce the risk of misincorporating selenocysteine into proteins, this compound can be methylated to form the non-coding seleno-amino acid selenomethylselenocysteine. Some Se hyperaccumulating plants may contain very high levels of this compound. In addition Se-non-accumulators and accumulators may also further metabolize selenomethylselenocysteine to produce the volatile dimethyl diselenide. For example, this compound, and not dimethyl selenide appears to be the only seleno-volatile compound produced by the hyperaccumulator Astragalus bisulcatus whereas both are made by Brassica juncea [PMID 14671009]. The exact steps involved in this pathway have not been elucidated. It is possible that a series of reactions involving first a selenium methylselenocysteine selenoxide intermediate and then a methaneseleniol intermediate are required, similar to the enzymatic steps observed for dimethyldisulfide biosynthesis [PMID 16307305]. It is also possible that some of the selenocysteine can be shunted toward dimethyl selenide production if enzymes such as the bacterial thiopurine methyltransferase are found to occur in plants [PMID 12003960, 16307305]. Selenocysteine may also be used to form L-γ-glutamyl-Se-methylselenocysteine as this compound has been seen to accumulate in Arabidopsis over-expressing a selenocysteine methyltransferase enzyme and natively, in the hyperaccumulator Astragalus bisulcatus [PMID 5370015, 16307305].
